Complex: CD3-LAG3-TCR complex
Species: Homo sapiens
Database: CORUM
Description: LAG3 can inhibit proximal TCR signaling and T-cell function in the absence of its canonical ligand, MHC class II. LAG3 molecules migrate to the immunological synapse through association with the TCR–CD3 complex.
Synonyms: CD3D-CD3E-CD3G-LAG3-TRA-TRB complex
Functions: plasma membrane; signaling; negative regulation of T cell proliferation
Cell line: CD4+ T-cells; CD8+ T-cells
Purification: coimmunoprecipitation; electron microscopy; fluorescence microscopy
Reference: PMID 35437325

Subunits (6):
- CD3D (CD3 delta subunit of T-cell receptor complex): T-cell surface glycoprotein CD3 delta chain
- CD3E (CD3 epsilon subunit of T-cell receptor complex): T-cell surface glycoprotein CD3 epsilon chain
- CD3G (CD3 gamma subunit of T-cell receptor complex): T-cell surface glycoprotein CD3 gamma chain
- LAG3 (lymphocyte activating 3): Lymphocyte activation gene 3 protein
- TRA (T cell receptor alpha locus): T cell receptor alpha chain MC.7.G5
- TRB (T cell receptor beta locus): T cell receptor beta chain MC.7.G5
